ASNS (asparagine synthetase (glutamine-hydrolyzing))
Signalling relations curated in SPIKE. Organism: Homo sapiens.

Upstream: MYC activates (+) ASNS by transcription regulation. MYC putative target genes [Zeller 2006, PMID 17093053]
Interacts with: STRN4 (IP) [PMID 16169070]; LSM1 (Y2H) [PMID 15231747]; IKBKE (Y2H) [PMID 17145710, 17353931]; ATXN1 (Y2H) [PMID 16713569]; RNF216 (Y2H) [PMID 16169070]